# Reversible hydrolysis: reactions of human microbiome metabolites

Source: MiMeDB, the Microbial Metabolites Database

## Reactions (main precursor => main product)
S-Adenosylhomocysteine => Adenosine; enzyme: Adenosylhomocysteinase; found in 1 microbe, among them Saccharomyces cerevisiae; source PathBank